Reaction catalysed:
- 4-nitrophenol + NADH + O2 + H(+) = 4-nitrocatechol + NAD(+) + H2O
Rhea reactions: 4-nitrophenol + NADH + O2 + H(+) = 4-nitrocatechol + NAD(+) + H2O (RHEA:12568)
Cofactors recorded on its proteins: FAD (2)
Pathways recorded on its proteins:
- Aromatic compound metabolism (2)
- Xenobiotic degradation (2)

Swiss-Prot proteins (3 in 2 organisms):
- Rhodococcus opacus (Nocardia opaca): npcA (Q6F4M8), npcB (Q6F4M9)
- Rhodococcus sp: nphA1 (Q8RQQ0)

This is EC 1.14.13.29, 4-nitrophenol 2-monooxygenase.
Other names: 4-nitrophenol-2-hydroxylase; 4-nitrophenol hydroxylase
Class: Oxidoreductases (EC 1.-.-.-) > Acting on paired donors, with incorporation or reduction of molecular oxygen. The oxygen incorporated need not be derived from O2 (EC 1.14.-.-) > With NADH or NADPH as one donor, and incorporation of one atom of oxygen (EC 1.14.13.-)
